# SARS-CoV-2 S/N to lectin pathway of coagulation cascade
KEGG network element N01316, Homo sapiens
Type: Pathogen

Definition
(S,N) -> (MBL2,COLEC10/11,FCN)

Steps
Step 1: (S,N) activates (MBL2,COLEC10/11,FCN) ((MBL2, (COLEC10, COLEC11), (FCN1, FCN2, FCN3))).

Perturbants
- K24152 (S)  S; SARS coronavirus spike glycoprotein
- K24106 (N)  N; SARS coronavirus nucleocapsid protein

Genes
- MBL2; mannose binding lectin 2 (GeneID 4153)
- COLEC10; collectin subfamily member 10 (GeneID 10584)
- COLEC11; collectin subfamily member 11 (GeneID 78989)
- FCN1; ficolin 1 (GeneID 2219)
- FCN2; ficolin 2 (GeneID 2220)
- FCN3; ficolin 3 (GeneID 8547)

Network maps
- SARS coronavirus 2 (SARS-CoV-2) (nt06171)

Pathways
- Coronavirus disease - COVID-19 (hsa05171)

Diseases
- COVID-19 (H02398)

References
- Lo MW et al. COVID-19: Complement, Coagulation, and Collateral Damage. J Immunol 205:1488-1495 (2020) doi:10.4049/jimmunol.2000644
- Jodele S and Kohl J. Tackling COVID-19 infection through complement-targeted immunotherapy. Br J Pharmacol 178:2832-2848 (2021) doi:10.1111/bph.15187
- Polycarpou A et al. Rationale for targeting complement in COVID-19. EMBO Mol Med 12:e12642 (2020) doi:10.15252/emmm.202012642
